LINC00339 (Homo sapiens): relations recorded in Comparative Toxicogenomics Database
Pathway Commons computed the links between genes from records about chemicals. Many just mean that two genes share a chemical or a treatment in the cited papers.

LINC00339 has its expression controlled by INS [PMID 28628672].
LINC00339 is affected by (-)-cotinine [PMID 34009014]; 17beta-estradiol [PMID 31614463]; 3-isobutyl-1-methyl-7H-xanthine [PMID 28628672]; benzo[e]pyrene [PMID 30157460]; bisphenol A [PMID 28628672]; bisphenol F [PMID 28628672]; copper(II) sulfate [PMID 19549813]; dexamethasone [PMID 28628672]; doxorubicin [PMID 29803840]; hydrogen peroxide [PMID 20044591]; indometacin [PMID 28628672]; methapyrilene [PMID 30157460]; methylmercury chloride [PMID 28001369]; paracetamol [PMID 22230336]; silicon dioxide [PMID 25351596]; valproic acid [PMID 25979313].